Pathway figure: The involvement of the brain-derived neurotrophic factor (BDNF)-glycogen synthase kinase-3B (GSK-3B)-Beta-catenin pathway in the antidepressant-like effects of Morinda officinalis oligosaccharides (MOs) and resilience to stress
Paper: BDNF-GSK-3β-β-Catenin Pathway in the mPFC Is Involved in Antidepressant-Like Effects of Morinda officinalis Oligosaccharides in Rats. Ling-Zhi Xu, et al. Int J Neuropsychopharmacol. 2017 Jan 1;20(1):83-93. PMC5737867, F5
Text mining of the figure suggests these Homo sapiens genes: MOS, BDNF, GSK3B, CTNNB1

Caption: Schematic illustration of the involvement of the brain-derived neurotrophic factor (BDNF)-glycogen synthase kinase-3β (GSK-3β)-β-catenin pathway in the antidepressant-like effects of Morinda officinalis oligosaccharides (MOs) and resilience to stress. Chronic stress decreases the expression of BDNF, p-Ser9-GSK-3β, and β-catenin. GSK-3β is regulated by BDNF through phosphoinositide-3 kinase (PI3K)/AKT signaling. An increase in GSK3β activity reduces the stability of β-catenin and leads to β-catenin degradation through ubiquitination. A decrease in GSK3β activity increases β-catenin and promotes gene expression and synaptic function. The MOs rescue the stress-induced changes in the BDNF-GSK-3β-β-catenin pathway and promote gene expression and synaptic function. These molecular changes may underlie the antidepressant-like effects of MOs and resilience to stress.
